Organism: Saccharomyces cerevisiae S288C
Assembly: Heterotetramer

Components:
- tetra-mu3-sulfido-tetrairon (CHEBI:49883), 1 copy
- PRI1 (DNA primase small subunit, UniProt P10363), 1 copy
- POL1 (DNA polymerase alpha catalytic subunit A, UniProt P13382), 1 copy
- PRI2 (DNA primase large subunit, UniProt P20457), 1 copy
- POL12 (DNA polymerase alpha subunit B, UniProt P38121), 1 copy

EC: 2.7.7.7
Rhea reactions: RHEA:22508
PDB structures: 3flo
Evidence: physical interaction evidence used in manual assertion (ECO:0000353); intact:EBI-849030
References: PMID 12806117, PMID 32379761

Complex: DNA polymerase alpha:primase complex
Complex Portal accession: CPX-2091
Also called: DPOLA-DPOA2-PRI1-PRI2 complex; Alpha DNA polymerase:primase complex; heterotetrameric polymerase alpha holoenzyme; pol-prim; primosome; Pol alpha-primase complex; polymerase alpha-primase complex

Initiates DNA replication by synthesizing short RNA primers on the leading and lagging strand templates in a minimum of five steps: template binding, NTP binding, dinucleotide formation, extension to a functional RNA primer, and primer transfer to the POLA catalytic site for elongation into hybrid primers of about 35 nucleotides.

Gene Ontology: DNA-directed 5'-3' RNA polymerase activity (GO:0003899); DNA replication initiation (GO:0006270); alpha DNA polymerase:primase complex (GO:0005658); single-stranded DNA binding (GO:0003697)